# GPER
Class: G protein-coupled receptor
Family: G protein-coupled estrogen receptor
Genes: human GPER1; mouse Gper1; rat Gper1

Ligands:
Endogenous: 17β-estradiol (agonist, full agonist; pKi 8.2-8.5; human; PMID 15705806, 15539556)
Approved drug: fulvestrant (agonist, full agonist; pKi 7.0; human; PMID 15539556)
Approved drug: raloxifene (agonist, full agonist; pKi 7.0; human; PMID 24379833)
Approved drug: tamoxifen (agonist, full agonist; pKi 6.0; human; PMID 15539556)
2-Methoxyestradiol (agonist; pKd 8.0; human; PMID 24262995)
4-hydroxytamoxifen (agonist; human; PMID 15705806)
G-1 (agonist, full agonist, selective; pKi 8.0; human; PMID 16520733)
[3H]17β-estradiol (agonist, full agonist; pKd 8.5-8.6; human; PMID 15539556)
G15 (antagonist, selective; pIC50 6.7; human; PMID 19430488)
G36 (antagonist, selective; pIC50 6.8-6.9; human; PMID 21782022)